A compound

Properties
- Formula: C18H16O7
- Exact mass: 344.0896
- Mol weight: 344.31

Classification
- Lipids > PK  Polyketides > PK12 Flavonoids > PK1211 Flavones and Flavonols
- Phytochemical compounds > Flavonoids > Flavonoids > Flavonols

This compound is Santin.
KEGG compound C10180

Cross-references
- CAS: 27782-63-4
- PubChem: 12366
- ChEBI: 9024
- LIPIDMAPS: LMPK12112861
- KNApSAcK: C00001096
- J-GLOBAL: J374.261J
